Methimazole
Mytilus coruscus, Comparative Toxicogenomics Database, MeSH D008713

Effects on cell and tissue processes:
- Methimazole inhibits the reaction [Epinephrine results in increased metamorphosis] (PMID 34588587)
- Methimazole results in increased negative regulation of developmental growth, in Animal Shells (PMID 34588587)
